Organism: Pseudomonas fluorescens Pf-5
Source: RegPrecise 3
Regulator type: Transcription factor
Size: 2 genes in 2 operons
Method: comparative genomics reconstruction; positions are relative to the first gene's start codon

Regulated operons:
- benE. Site: ATTGAATCGATTCAAT at -1 (score 6.5). Genes: benE (PFL_4914): Benzoate transport protein.
- PFL_4913. Sites: ATTGAGTCGATTGTGT at -277 (score 4.7); ATTGAATCGATTCAAT at -234 (score 6.5). Genes: PFL_4913: Transcriptional regulator, GntR family domain / Aspartate aminotransferase (EC 2.6.1.1).

Regulon: PP0486 regulon
Biological process: Metabolite transport
Regulator family: GntR/MocR
Regulator locus tag: PFL_4913
Regulog: PP0486 - Pseudomonadaceae
